3β-hydroxysesquiterpene lactone biosynthesis

Source: MetaCyc pathway diagram

Identifier: PWY-7497

Processes:
1. O2 + NADPH + (+)-costunolide + H+ => NADP+ + parthenolide + H2O
   catalysed by: parthenolide synthase
2. parthenolide + H+ + NADPH + O2 => 3β-hydroxyparthenolide + NADP+ + H2O
   catalysed by: sesquiterpenoid 3β-hydroxylase
3. O2 + (+)-costunolide + H+ + NADPH => 3β-hydroxycostunolide + H2O + NADP+
   catalysed by: sesquiterpenoid 3β-hydroxylase
